iECOK1_1307: Transport; Inner Membrane
Organism: Escherichia coli IHE3034
7 reactions and 1 gene.

1. Cyanate transport via proton symport (periplasm)
   Cyanate [periplasm] + H+ [periplasm] → Cyanate [cytosol] + H+ [cytosol]

2. S-methylmethionine permease (periplasm)
   H+ [periplasm] + S-Methyl-L-methionine [periplasm] → H+ [cytosol] + S-Methyl-L-methionine [cytosol]

3. 2-O-alpha-mannosyl-D-glycerate transport via PEP:Pyr PTS (periplasm)
   2(alpha-D-Mannosyl)-D-glycerate [periplasm] + Phosphoenolpyruvate [cytosol] → 2(alpha-D-Mannosyl-6-phosphate)-D-glycerate [cytosol] + Pyruvate [cytosol]

4. Psicoselysine transport via proton symport (periplasm)
   H+ [periplasm] + Psicoselysine [periplasm] → H+ [cytosol] + Psicoselysine [cytosol]

5. Indole transport via proton symport, irreversible (periplasm)
   H+ [cytosol] + Indole [cytosol] → H+ [periplasm] + Indole [periplasm]
   Genes: acrA [ECOK1_0445]

6. 3-(3-hydroxyphenyl)propionate transport via proton symport, reversible (periplasm)
   3-(3-hydroxy-phenyl)propionate [periplasm] + H+ [periplasm] ⇌ 3-(3-hydroxy-phenyl)propionate [cytosol] + H+ [cytosol]

7. 3-hydroxycinnamic acid transport via proton symport, reversible (periplasm)
   3-hydroxycinnamic acid [periplasm] + H+ [periplasm] ⇌ 3-hydroxycinnamic acid [cytosol] + H+ [cytosol]